VID22 and TBF1 Scer have roles in nucleosome displacement during double-strand break repair
Organism: Saccharomyces cerevisiae S288C
Type: Gene Ontology causal activity model

Activities in causal order:
1. activity of VID22 [genetic interaction, mutant phenotype: PMID 23222485]
   is causally upstream of or within step 2 (chromatin remodeling) [genetic interaction, mutant phenotype: PMID 23222485]

2. chromatin remodeling
   part of: double-strand break repair via nonhomologous end joining [PMID 23222485]

3. activity of TBF1 [genetic interaction, mutant phenotype: PMID 23222485]
   is causally upstream of or within step 4 (chromatin remodeling) [genetic interaction, mutant phenotype: PMID 23222485]

4. chromatin remodeling
   part of: double-strand break repair via nonhomologous end joining [PMID 23222485]

Gene products: TBF1, VID22